Reaction: acetyl-CoA (MNXM1104266) + UDP-N-acetylbacillosamine (MNXM1104914) = H(+) (MNXM1) + CoA (MNXM727276) + UDP-N,N'-diacetylbacillosamine (MNXM97026)
Mass and charge balanced.
Compounds:
- acetyl-CoA (MNXM1104266; chebi:57288), C23H34N7O17P3S, charge -4, SMILES CC(=O)SCCNC(=O)CCNC(=O)[C@H](O)C(C)(C)COP(=O)([O-])OP(=O)([O-])OC[C@H]1O[C@@H](N2C=NC3=C2N=CN=C3N)[C@H](O)[C@@H]1OP(=O)([O-])[O-]
- UDP-N-acetylbacillosamine (MNXM1104914; chebi:63277), C17H27N4O15P2, charge -1, SMILES CC(=O)N[C@H]1[C@@H](OP(=O)([O-])OP(=O)([O-])OC[C@H]2O[C@@H](N3C=CC(=O)NC3=O)[C@H](O)[C@@H]2O)O[C@H](C)[C@@H]([NH3+])[C@@H]1O
- H(+) (MNXM1; mnx:PROTON), H, charge 1, SMILES [H+]
- CoA (MNXM727276; chebi:57287), C21H32N7O16P3S, charge -4, SMILES CC(C)(COP(=O)([O-])OP(=O)([O-])OC[C@H]1O[C@@H](N2C=NC3=C2N=CN=C3N)[C@H](O)[C@@H]1OP(=O)([O-])[O-])[C@@H](O)C(=O)NCCC(=O)NCCS
- UDP-N,N'-diacetylbacillosamine (MNXM97026; chebi:67134), C19H28N4O16P2, charge -2, SMILES CC(=O)N[C@H]1[C@@H](OP(=O)([O-])OP(=O)([O-])OC[C@H]2O[C@@H](N3C=CC(=O)NC3=O)[C@H](O)[C@@H]2O)O[C@H](C)[C@@H](NC(C)=O)[C@@H]1O

The same reaction in each source database:
- KEGG: UDP-2-acetamido-4-amino-2,4,6-trideoxy-alpha-D-glucose + Acetyl-CoA <=> UDP-N,N'-diacetylbacillosamine + CoA
- MetaCyc: UDP-N-acetylbacillosamine + acetyl-CoA => UDP-N,N'-diacetylbacillosamine + coenzyme A + H+
- Rhea: UDP-N-acetylbacillosamine + acetyl-CoA = UDP-N,N'-diacetylbacillosamine + CoA + H(+)
- ModelSEED: Acetyl-CoA + UDP-4-amino-4,6-dideoxy-alpha-D-N-acetyl-D-glucosamine = CoA + H+ + UDP-2,4-diacetamido-2,4,6-trideoxy-alpha-D-glucopyranose

Names: acetyl-CoA:UDP-4-amino-4,6-dideoxy-N-acetyl-alpha-D-glucosamine N-acetyltransferase; acetyl-CoA:UDP-2-acetamido-4-amino-2,4,6-trideoxyglucose 4-N-acetyltransferase; UDP-4-amino-4,6-dideoxy-alpha-D-N-acetyl-D-glucosamine N-acetyltransferase; RXN-13253.c; UDP-N-acetylbacillosamine N-acetyltransferase
EC numbers: 2.3.1.-; 2.3.1.203 (UDP-N-acetylbacillosamine N-acetyltransferase)
Source identifiers: KEGG R10099, MetaCyc RXN-13253, Rhea 34159, ModelSEED rxn23511
MetaNetX MNXR189235
